Pathway figure: Biosynthetic pathway of GSH
Paper: Insect haptoelectrical stimulation of Venus flytrap triggers exocytosis in gland cells. Sönke Scherzer, et al. Proc Natl Acad Sci U S A. 2017 May 2;114(18):4822-4827. PMC5422774, F4

Caption: Biosynthetic pathway of GSH. APS1–4, ATP sulfurylases 1–4; APR1-4, adenosine phosphosulfate reductases 1–4; GSH1 & 2, GSH synthetase 1 & 2; OASTL, O-acetylserine (thiol) lyase; OPT6, oligopeptide transporter 6; SERAT, serine acetyl transferase; SIR, sulfite reductase.
